# Mitochondrial complex III: ubiquinol-cytochrome c reductase complex subunits
Organism: Homo sapiens
Source: HGNC, mainclass

Members (10):
1. CYC1, MT-CYB, UQCR10, UQCR11, UQCRB, UQCRC1, UQCRC2, UQCRFS1, UQCRH, UQCRQ